Staphylococcus aureus N315 (BioModels MODEL2007150001): Sphingolipid metabolism
Organism: Staphylococcus aureus
6 reactions.
The model assigns no subsystems; reactions are grouped by the KEGG pathway of their KEGG reaction, so a group may be only a fragment of its pathway.

1. Palmitoyl-CoA:L-serine C-palmitoyltransferase (decarboxylating) (R01281), EC 2.3.1.50
   Palmitoyl-CoA + L-Serine <=> 3-Dehydrosphinganine + CoA + CO2  (cytosol)

2. Sphingomyelin cholinephosphohydrolase (R02541), EC 3.1.4.12
   Sphingomyelin + H2O <=> N-Acylsphingosine + Choline phosphate  (cytosol)

3. 3-sn-phosphatidate phosphohydrolase (R06522), EC 3.1.3.4, 3.1.3.-
   Ceramide 1-phosphate + H2O <=> N-Acylsphingosine + Orthophosphate  (cytosol)

4. rxn07109 (R06519), EC 1.14.19.17
   Dihydroceramide + Reduced acceptor + Oxygen <=> N-Acylsphingosine + Acceptor + 2 H2O  (cytosol)

5. 3-sn-phosphatidate phosphohydrolase (R06521), EC 3.1.3.4, 3.1.3.-
   Sphingosine 1-phosphate + H2O <=> Sphingosine + Orthophosphate  (cytosol)

6. 3-sn-phosphatidate phosphohydrolase (R06520), EC 3.1.3.4, 3.1.3.-
   Sphinganine 1-phosphate + H2O <=> Sphinganine + Orthophosphate  (cytosol)